Equation: urethane + H2O + H(+) = ethanol + NH4(+) + CO2
Participants:
- urethane: CHEBI:17967; formula C3H7NO2, charge 0; SMILES CCOC(N)=O
- H2O [water]: CHEBI:15377; formula H2O, charge 0; SMILES O
- H(+) [hydron]: CHEBI:15378; formula H, charge 1; SMILES [H+]
- ethanol: CHEBI:16236; formula C2H6O, charge 0; SMILES CCO
- NH4(+) [ammonium]: CHEBI:28938; formula H4N, charge 1; SMILES [NH4+]
- CO2 [carbon dioxide]: CHEBI:16526; formula CO2, charge 0; SMILES O=C=O
Reaction SMILES (left to right): CCOC(N)=O.[H]O[H].[H+]>>CCO.[H][N+]([H])([H])[H].O=C=O
Status: approved, chemically balanced.

Enzymes curated in Swiss-Prot (1 proteins, 1 organisms):
- Agrobacterium tumefaciens: amdA (Q9AHE8; experimental; PMID:34148792, PMID:35653287)

Literature: PMID:2393957

Enzyme classification: EC 3.5.1.75, urethanase
Gene Ontology function: GO:0050387 urethanase activity
Cross-references: MetaCyc URETHANASE-RXN; KEGG R02359
Rhea entry RHEA:21372.
